Reaction: (3R)-hydroxytetradecanoyl-[ACP] (MNXM1091256) + UDP-N-acetyl-alpha-D-glucosamine (MNXM1104529) = holo-[ACP] (MNXM1091285) + UDP-3-O-[(3R)-3-hydroxytetradecanoyl]-N-acetyl-alpha-D-glucosamine (MNXM1107761)
Not balanced or not checked.
Compounds:
- (3R)-hydroxytetradecanoyl-[ACP] (MNXM1091256; rheaG:9646)
- UDP-N-acetyl-alpha-D-glucosamine (MNXM1104529; chebi:57705), C17H25N3O17P2, charge -2, SMILES CC(=O)N[C@H]1[C@@H](OP(=O)([O-])OP(=O)([O-])OC[C@H]2O[C@@H](N3C=CC(=O)NC3=O)[C@H](O)[C@@H]2O)O[C@H](CO)[C@@H](O)[C@@H]1O
- holo-[ACP] (MNXM1091285; rheaG:9685)
- UDP-3-O-[(3R)-3-hydroxytetradecanoyl]-N-acetyl-alpha-D-glucosamine (MNXM1107761; chebi:61494), C31H51N3O19P2, charge -2, SMILES CCCCCCCCCCC[C@@H](O)CC(=O)O[C@H]1[C@H](O)[C@@H](CO)O[C@H](OP(=O)([O-])OP(=O)([O-])OC[C@H]2O[C@@H](N3C=CC(=O)NC3=O)[C@H](O)[C@@H]2O)[C@@H]1NC(C)=O

The same reaction in each source database:
- Rhea: (3R)-hydroxytetradecanoyl-[ACP] + UDP-N-acetyl-alpha-D-glucosamine = UDP-3-O-[(3R)-3-hydroxytetradecanoyl]-N-acetyl-alpha-D-glucosamine + holo-[ACP]

Names: acyl-[acyl-carrier-protein]--UDP-N-acetylglucosamine O-acyltransferase
EC numbers: 2.3.1.129 (acyl-[acyl-carrier-protein]--UDP-N-acetylglucosamine O-acyltransferase)
Source identifiers: Rhea 13925
MetaNetX MNXR165636
